Relations of Homo sapiens TRAJ14 in Comparative Toxicogenomics Database, through Pathway Commons

TRAJ14 is affected by S-(1,2-dichlorovinyl)-L-cysteine [PMID 35811015]; lipopolysaccharide [PMID 35811015].